Regulon: SoxR regulon
Organism: Vibrio vulnificus CMCP6
Source: RegPrecise 3
Regulator type: Transcription factor
Regulation mode: activator (repressor)
Size: 5 genes in 4 operons
Method: comparative genomics reconstruction; positions are relative to the first gene's start codon
Biological process: Superoxide stress response
Effector: Paraquat
Regulator family: MerR
Regulator locus tag: VV20936
Regulog: SoxR - Vibrionales

Regulated operons:
- soxR. Site: AGCTCAACTTAACTTGAGGT at -80 (score 6.6). Genes: soxR (VV20936): Redox-sensitive transcriptional activator, MerR family.
- PF07690. Site: ACCTCAAGTTAAGTTGAGCT at -68 (score 6.6). Genes: PF07690 (VV20937): Permease of the major facilitator superfamily.
- PF00903-PF00903. Site: ACCTCAATTTAACTTGAGGT at -58 (score 6.8). Genes: PF00903 (VV20607): Glyoxalase/bleomycin resistance protein/dioxygenase; PF00903 (VV20606): Glyoxalase/bleomycin resistance protein/dioxygenase.
- wrbA. Site: ACCTCAAGTTAACTTGAGGA at -80 (score 6.7). Genes: wrbA (VV21129): Multimeric flavodoxin.
